Reaction: GDP (MNXM1103285) + H(+) (MNXM1) + keto-D-fructose 6-phosphate (MNXM89629) = GTP (MNXM1103553) + beta-D-fructose (MNXM1364098)
Mass and charge balanced.
Compounds:
- GDP (MNXM1103285; chebi:58189), C10H12N5O11P2, charge -3, SMILES NC1=NC2=C(N=CN2[C@@H]2O[C@H](COP(=O)([O-])OP(=O)([O-])[O-])[C@@H](O)[C@H]2O)C(=O)N1
- H(+) (MNXM1; mnx:PROTON), H, charge 1, SMILES [H+]
- keto-D-fructose 6-phosphate (MNXM89629; chebi:57579), C6H11O9P, charge -2, SMILES O=C(CO)[C@@H](O)[C@H](O)[C@H](O)COP(=O)([O-])[O-]
- GTP (MNXM1103553; chebi:37565), C10H12N5O14P3, charge -4, SMILES NC1=NC2=C(N=CN2[C@@H]2O[C@H](COP(=O)([O-])OP(=O)([O-])OP(=O)([O-])[O-])[C@@H](O)[C@H]2O)C(=O)N1
- beta-D-fructose (MNXM1364098; chebi:28645), C6H12O6, charge 0, SMILES OC[C@H]1O[C@](O)(CO)[C@@H](O)[C@@H]1O

The same reaction in each source database:
- SABIO-RK: GTP + Fructose = GDP + Fructose 6-phosphate

Names: fructokinase
EC numbers: 2.7.1.4 (fructokinase)
Source identifiers: SABIO-RK 10874
MetaNetX MNXR130117
